Reaction class: C1b-C4a:N1a+*-*+O4a:R-R
KEGG reaction class RC01708 (atom-type changes at the reaction centre, the different atoms and the matched atoms)

Substrate-product pairs:
* Aldehyde / RCH2NH2

Reactions:
* RCH2NH2 + H2O + Oxygen <=> Aldehyde + Ammonia + Hydrogen peroxide (R01853)
* RCH2NH2 + H2O + Acceptor <=> Aldehyde + Ammonia + Reduced acceptor (R01854)
